MNXR203272: reaction in the MetaNetX namespace

Reaction: S-adenosyl-L-homocysteine + N,N-dimethyl-3-methoxytyramine + H(+) = S-adenosyl-L-methionine + N-methyl-3-methoxytyramine
Mass and charge balanced.

The same reaction in each source database:
- Rhea 81007: N-methyl-3-methoxytyramine + S-adenosyl-L-methionine = N,N-dimethyl-3-methoxytyramine + S-adenosyl-L-homocysteine + H(+)
